Reaction: 9 NADH (MNXM10) + 10 acetyl-CoA (MNXM1104266) + 5 FADH2 (MNXM1105762) + 19 H(+) (MNXM1) = (8Z,11Z,14Z,17Z)-eicosatetraenoyl-CoA (MNXM1104574) + 5 FAD (MNXM1364149) + 9 CoA (MNXM727276) + 9 NAD(+) (MNXM8) + 9 H2O (WATER)
Mass and charge balanced.
Compounds:
- NADH (MNXM10; chebi:57945), C21H27N7O14P2, charge -2, SMILES NC(=O)C1=CN([C@@H]2O[C@H](COP(=O)([O-])OP(=O)([O-])OC[C@H]3O[C@@H](N4C=NC5=C4N=CN=C5N)[C@H](O)[C@@H]3O)[C@@H](O)[C@H]2O)C=CC1
- acetyl-CoA (MNXM1104266; chebi:57288), C23H34N7O17P3S, charge -4, SMILES CC(=O)SCCNC(=O)CCNC(=O)[C@H](O)C(C)(C)COP(=O)([O-])OP(=O)([O-])OC[C@H]1O[C@@H](N2C=NC3=C2N=CN=C3N)[C@H](O)[C@@H]1OP(=O)([O-])[O-]
- FADH2 (MNXM1105762; chebi:58307), C27H33N9O15P2, charge -2, SMILES CC1=CC2=C(C=C1C)N(C[C@H](O)[C@H](O)[C@H](O)COP(=O)([O-])OP(=O)([O-])OC[C@H]1O[C@@H](N3C=NC4=C3N=CN=C4N)[C@H](O)[C@@H]1O)C1=C(N2)C(=O)NC(=O)N1
- H(+) (MNXM1; mnx:PROTON), H, charge 1, SMILES [H+]
- (8Z,11Z,14Z,17Z)-eicosatetraenoyl-CoA (MNXM1104574; chebi:74265), C41H62N7O17P3S, charge -4, SMILES CC/C=C\C/C=C\C/C=C\C/C=C\CCCCCCC(=O)SCCNC(=O)CCNC(=O)[C@H](O)C(C)(C)COP(=O)([O-])OP(=O)([O-])OC[C@H]1O[C@@H](N2C=NC3=C2N=CN=C3N)[C@H](O)[C@@H]1OP(=O)([O-])[O-]
- FAD (MNXM1364149; chebi:57692), C27H33N9O15P2, charge 0, SMILES CC1=CC2=C(C=C1C)N(C[C@H](O)[C@H](O)[C@H](O)COP(=O)(O)OP(=O)(O)OC[C@H]1O[C@@H](N3C=NC4=C3N=CN=C4N)[C@H](O)[C@@H]1O)C1=NC(=O)NC(=O)C1=N2
- CoA (MNXM727276; chebi:57287), C21H32N7O16P3S, charge -4, SMILES CC(C)(COP(=O)([O-])OP(=O)([O-])OC[C@H]1O[C@@H](N2C=NC3=C2N=CN=C3N)[C@H](O)[C@@H]1OP(=O)([O-])[O-])[C@@H](O)C(=O)NCCC(=O)NCCS
- NAD(+) (MNXM8; chebi:57540), C21H26N7O14P2, charge -1, SMILES NC(=O)C1=CC=C[N+]([C@@H]2O[C@H](COP(=O)([O-])OP(=O)([O-])OC[C@H]3O[C@@H](N4C=NC5=C4N=CN=C5N)[C@H](O)[C@@H]3O)[C@@H](O)[C@H]2O)=C1
- H2O (WATER; mnx:WATER), H2O, charge 0, SMILES [H]O[H]

The same reaction in each source database:
- BiGG: 10 Acetyl-CoA + 5 Flavin adenine dinucleotide reduced + 9 H+ + 9 Nicotinamide adenine dinucleotide - reduced = 9 Coenzyme A + 5 Flavin adenine dinucleotide oxidized + 9 H2O H2O + 9 Nicotinamide adenine dinucleotide + Eicosatetranoyl coenzyme A
- VMH: 9 Water + 9 Nicotinamide adenine dinucleotide + 9 Coenzyme A + 5 Flavin adenine dinucleotide oxidized + eicosatetranoyl coenzyme A => 9 h + 9 Nicotinamide adenine dinucleotide - reduced + 10 Acetyl-CoA + 5 Flavin adenine dinucleotide reduced

Names: Enoyl Coenzyme A Hydratase

Source identifiers: BiGG HMR_3427, VMH HMR_3427
MetaNetX MNXR158699
